Pathway figure: Schematic diagram showing the intersection between sulfide oxidation and energy metabolism
Paper: Hydrogen sulfide perturbs mitochondrial bioenergetics and triggers metabolic reprogramming in colon cells. Marouane Libiad, et al. J Biol Chem. 2019 Aug 9;294(32):12077-12090. PMC6690701, F1

Caption: Schematic diagram showing the intersection between sulfide oxidation and energy metabolism. a, in proliferating cells, oxidation of nutrients for biomass synthesis leads to electron capture by NAD+ and other cofactors, which are recycled by the ETC. An H2S-induced ETC backup leads to a shortage of uridine and aspartate. DHO and DHOD, dihydroorotate and dihydroorotate dehydrogenase, respectively. b, reactions catalyzed by the sulfide oxidation pathway enzymes.
